MNXR170952: reaction in the MetaNetX namespace

Reaction: reduced [NADPH--hemoprotein reductase] (MNXM1090405) + (S)-eriodictyol (MNXM1326) + O2 (MNXM735438) = oxidized [NADPH--hemoprotein reductase] (MNXM1090406) + (2S)-2-hydroxyeriodictyol (MNXM746649) + H2O (WATER)
Not balanced or not checked.
Compounds:
- reduced [NADPH--hemoprotein reductase] (MNXM1090405; rheaG:11964)
- (S)-eriodictyol (MNXM1326; chebi:28412), C15H12O6, charge 0, SMILES O=C1C[C@@H](C2=CC(O)=C(O)C=C2)OC2=C1C(O)=CC(O)=C2
- O2 (MNXM735438; chebi:15379), O2, charge 0, SMILES O=O
- oxidized [NADPH--hemoprotein reductase] (MNXM1090406; rheaG:11965)
- (2S)-2-hydroxyeriodictyol (MNXM746649; chebi:141995), C15H12O7, charge 0, SMILES O=C1C[C@@](O)(C2=CC(O)=C(O)C=C2)OC2=C1C(O)=CC(O)=C2
- H2O (WATER; mnx:WATER), H2O, charge 0, SMILES [H]O[H]

The same reaction in each source database:
- Rhea 57596: (S)-eriodictyol + reduced [NADPH--hemoprotein reductase] + O2 = (2S)-2-hydroxyeriodictyol + oxidized [NADPH--hemoprotein reductase] + H2O + H(+)
